Relations of Homo sapiens TMEM120A in Comparative Toxicogenomics Database, through Pathway Commons
Gene-to-gene relations here were derived automatically, often by joining two papers through a shared chemical. They need not mean that one gene acts on the other.

TMEM120A has its expression controlled by ESR1 [PMID 20884965]; NOG [PMID 27188386]; PPARA [PMID 19710929].
TMEM120A is affected by 17beta-estradiol [PMID 22217510]; 4,4'-sulfonyldiphenol [PMID 34186270]; Lactic Acid [PMID 30851411]; aflatoxin B1 [PMID 20106945, 30157460]; alpha phellandrene [PMID 25075043]; aristolochic acid A [PMID 33212167]; benzene [PMID 19162166]; benzo[a]pyrene [PMID 20106945, 30157460]; bisphenol A [PMID 25181051, 30903817, 31601247, 34186270]; bisphenol F [PMID 34186270]; cadmium atom [PMID 35301059]; cisplatin [PMID 27392435]; cyclosporin A [PMID 20106945, 27989131]; diethylstilbestrol [PMID 36621641]; dorsomorphin [PMID 27188386]; fenofibrate [PMID 25572481]; fulvestrant [PMID 31601247]; genistein [PMID 20884965]; glycidyl methacrylate [PMID 36641056]; norethisterone acetate [PMID 22217510]; phenylmercury acetate [PMID 26272509, 27188386]; pirinixic acid [PMID 19710929]; rotenone [PMID 29955902]; sunitinib [PMID 31533062]; temozolomide [PMID 31758290].
TMEM120A is affected by tunicamycin [PMID 22378314]; valproic acid [PMID 25979313, 28001369].